# Granulosa cells
Organism: Homo sapiens
Source: UniProt tissue, tissue

Members (6):
BOK, EDC3, ERCC6, MGA, MSH5, PGBD3